MNXR197755: D-ribulokinase (D-ribulose)

Reaction: D-ribulose + ATP = D-ribulose 5-phosphate + H(+) + ADP
Mass and charge balanced.
Compounds:
- D-ribulose (MNXM1371690; chebi:17173), C5H10O5, charge 0, SMILES O=C(CO)[C@H](O)[C@H](O)CO
- ATP (MNXM3; chebi:30616), C10H12N5O13P3, charge -4, SMILES NC1=NC=NC2=C1N=CN2[C@@H]1O[C@H](COP(=O)([O-])OP(=O)([O-])OP(=O)([O-])[O-])[C@@H](O)[C@H]1O
- D-ribulose 5-phosphate (MNXM145; chebi:58121), C5H9O8P, charge -2, SMILES O=C(CO)[C@H](O)[C@H](O)COP(=O)([O-])[O-]
- H(+) (MNXM1; mnx:PROTON), H, charge 1, SMILES [H+]
- ADP (MNXM40333; chebi:456216), C10H12N5O10P2, charge -3, SMILES NC1=NC=NC2=C1N=CN2[C@@H]1O[C@H](COP(=O)([O-])OP(=O)([O-])[O-])[C@@H](O)[C@H]1O
EC numbers: 2.7.1.16 (ribulokinase); 2.7.1.47 (D-ribulokinase)

The same reaction in each source database:
- BiGG RBK_Dr (D-ribulokinase (D-ribulose)): ADP C10H12N5O10P2 + H+ + D-Ribulose 5-phosphate = ATP C10H12N5O13P3 + D-Ribulose
- BiGG RBK_Dr_1 (D-ribulokinase (reversible)): ADP C10H12N5O10P2 + D-Ribulose 5-phosphate = ATP C10H12N5O13P3 + D-Ribulose
- MetaCyc D-RIBULOKIN-RXN: D-ribulose + ATP => H+ + ADP + D-ribulose 5-phosphate
- Rhea 17601: D-ribulose + ATP = D-ribulose 5-phosphate + ADP + H(+)
- VMH RBK_D: ATP + D-ribulose => h + ADP + D-ribulose 5-phosphate(2-)
- VMH RBK_Dr: ATP + D-ribulose => h + ADP + D-ribulose 5-phosphate(2-)
